Breast Neoplasms, Male
Organism: Homo sapiens
Source: DisGeNet, disease

Members (4):
AR, CHEK2, RAD51B, TOX3